BRSK1 (BR serine/threonine kinase 1)
Homo sapiens, PhosphoSitePlus kinase-substrate dataset

Notation: residue and position, then seven residues on each side, with modifiable residues in lower case

Substrates (7):
- BRSK1 (BR serine/threonine kinase 1): T205 VGDSLLEtSCGsPHY in Pkinase (in vitro); S209 LLEtSCGsPHYACPE in Pkinase (in vitro)
- CDC25B (cell division cycle 25B): S375 ARVLRsksLCHDEIE in M-inducer_phosp (in vitro)
- CDC25C (cell division cycle 25C): S216 sGLyRsPsMPENLNR in M-inducer_phosp (in vivo and in vitro)
- MAPT (microtubule associated protein tau): S262 NVKskIGstENLkHQ in Tubulin-binding (in vivo); S356 rVQskIGsLDNItHV in Tubulin-binding (in vivo)
- PRKAA1 (protein kinase AMP-activated catalytic subunit alpha 1): T183 sDGEFLRtsCGsPNy in Pkinase (in vitro)
- TUBG1 (tubulin gamma 1): S385 MANHTSIsSLFERTC in Tubulin_C (in vitro); S131 READGsDsLEGFVLC in Tubulin (in vitro); S131 READGsDsLEGFVLC in Tubulin (in vivo and in vitro)
- WEE1 (WEE1 G2 checkpoint kinase): S642 KKMNRSVsLtIy___ (in vitro)
